Fe+2 (cpd10515) in ModelSEED biochemistry

formula Fe, charge 2, mass 56.0; SMILES [Fe+2]; InChIKey CWYNVVGOOAEACU-UHFFFAOYSA-N

Synonyms: FE (II) ION; Fe(2+); Fe(II); Fe++; Fe2+; FeII; Ferrous ion; Iron(2+)

KEGG C14818; MetaCyc FE+2; ChEBI 29033; BiGG fe2

Formed in:
- NADH + 2 Fe+3 => NAD + H+ + 2 Fe+2 (rxn00068, EC 1.16.1.7)
- 2 H+ + Siroheme <=> Sirohydrochlorin + Fe+2 (rxn02056, EC 4.99.1.4)
- Cytochrome c2+ + Fe+3 <=> H+ + Cytochrome c3+ + Fe+2 (rxn03628, EC 1.9.99.1)
- H2O [inside] + ATP [inside] + Fe+2 [outside] => ADP [inside] + Phosphate [inside] + H+ [inside] + Fe+2 [inside] (rxn05555)
- 3 O2 + Heme + 3 AH2 <=> 3 H2O + CO + Biliverdin + Fe+2 + 3 A (rxn05808, EC 1.14.99.3)
- FADH2 + 2 Aerobactin <=> FAD + 2 H+ + 2 Fe+2 + 2 aerobactin minus Fe3 (rxn08145)
- FMNH2 + 2 Aerobactin <=> FMN + 2 H+ + 2 Fe+2 + 2 aerobactin minus Fe3 (rxn08146)
- Reduced riboflavin + 2 Aerobactin <=> 2 H+ + Riboflavin + 2 Fe+2 + 2 aerobactin minus Fe3 (rxn08147)
- FADH2 + 2 coprogen => FAD + 2 H+ + 2 Fe+2 + 2 coprogen unloaded (no Fe(III)) (rxn08247)
- FMNH2 + 2 coprogen => FMN + 2 H+ + 2 Fe+2 + 2 coprogen unloaded (no Fe(III)) (rxn08248)
- Reduced riboflavin + 2 coprogen <=> 2 H+ + Riboflavin + 2 Fe+2 + 2 coprogen unloaded (no Fe(III)) (rxn08249)
- H+ [outside] + Fe+2 [outside] <=> H+ [inside] + Fe+2 [inside] (rxn08473)
- H+ [outside] + Fe+2 [inside] <=> H+ [inside] + Fe+2 [outside] (rxn08474)
- Fe+2 [inside] <=> Fe+2 [outside] (rxn08475)
- FADH2 + 2 Fe(III)hydroxamate <=> FAD + 2 H+ + 2 Fe+2 + 2 Fe(III)hydoxamate, unloaded (rxn08485)
- FMNH2 + 2 Fe(III)hydroxamate <=> FMN + 2 H+ + 2 Fe+2 + 2 Fe(III)hydoxamate, unloaded (rxn08486)
- Reduced riboflavin + 2 Fe(III)hydroxamate <=> 2 H+ + Riboflavin + 2 Fe+2 + 2 Fe(III)hydoxamate, unloaded (rxn08487)
- FADH2 + 2 Fe+3 => FAD + 2 H+ + 2 Fe+2 (rxn08491)
- 4 H+ + FADH2 + 2 Ferrichrome => FAD + 2 Fe+2 + 2 Ferrichrome minus Fe(III) (rxn08495)
- 4 H+ + FMNH2 + 2 Ferrichrome => FMN + 2 Fe+2 + 2 Ferrichrome minus Fe(III) (rxn08496)
- 4 H+ + Reduced riboflavin + 2 Ferrichrome <=> Riboflavin + 2 Fe+2 + 2 Ferrichrome minus Fe(III) (rxn08497)
- FADH2 + 2 Fe-enterochlin => FAD + 2 H+ + 2 Enterobactin + 2 Fe+2 (rxn08503)
- FMNH2 + 2 Fe-enterochlin => FMN + 2 H+ + 2 Enterobactin + 2 Fe+2 (rxn08504)
- Reduced riboflavin + 2 Fe-enterochlin <=> 2 H+ + Riboflavin + 2 Enterobactin + 2 Fe+2 (rxn08505)
- 4 H+ + FADH2 + 2 Ferroxamine <=> FAD + 2 Fe+2 + 2 ferroxamine minus Fe(3) (rxn08511)
- 4 H+ + FMNH2 + 2 Ferroxamine <=> FMN + 2 Fe+2 + 2 ferroxamine minus Fe(3) (rxn08512)
- 4 H+ + Reduced riboflavin + 2 Ferroxamine <=> Riboflavin + 2 Fe+2 + 2 ferroxamine minus Fe(3) (rxn08513)
- Iron(II) mycobactin T <=> 2 H+ + Fe+2 + mycobactin T (rxn10798)
- H+ [outside] + Fe+2 [third compartment] <=> H+ [inside] + Fe+2 [inside] (rxn12504)
- 2 Fe+3 [inside] + mql7 [outside] <=> 2 H+ [inside] + 2 Fe+2 [inside] + Menaquinone 7 [outside] (rxn13702)
- 2 Fe+3 [inside] + methymenaquinol 7 [outside] <=> 2 H+ [inside] + 2 Fe+2 [inside] + methylmenaquinone 7 [outside] (rxn13703)
- NADPH + 2 Fe+3 => NADP + H+ + 2 Fe+2 (rxn16383, EC 1.16.1.9)
- L-Ascorbate + Fe+3 <=> 2 H+ + Ascorbate radical + Fe+2 (rxn16587, EC 1.16.5.1)
- NH3 + 6 H+ + Fe-Mo cofactor => Molybdenum + 9 H2S + N2 + Homocitrate + 7 Fe+2 (rxn19698)
- H2O + Sulfite + 2 Fe+3 => Sulfate + 3 H+ + 2 Fe+2 (rxn19702)
- 3 O2 + Heme + 2 H+ + 3 Donor-H2 <=> 3 H2O + CO + Biliverdin + Fe+2 + 3 Acceptor (rxn19885, EC 1.14.99.3)
- Fe+3 + Cytochromes-C-Reduced <=> Fe+2 + Cytochromes-C-Oxidized (rxn19937, EC 1.9.98.1, 1.9.99.1)
- 2 O2- + 2 Fe+3 => 2 O2 + 2 Fe+2 (rxn22984)
- 2 Fe+2 [outside] <=> 2 Fe+2 [inside] (rxn25583)
- NADPH + 11 H+ + 2 ferric 2,3-dihydroxybenzoylserine => NADP + 2 Fe+2 + 2 (2,3-dihydroxybenzoylserine)3 (rxn26461, EC 1.16.1.9)
- 3 H2O + 4 Fe+3 + S-Sulfanylglutathione => GSH + 5 H+ + Sulfite + 4 Fe+2 (rxn27261)
- L-Ascorbate [inside] + Fe+3 [outside] <=> 2 H+ [inside] + Ascorbate radical [inside] + Fe+2 [outside] (rxn27371, EC 1.16.5.1, 7.2.1.d)
- H2O [inside] + GTP [inside] + Fe+2 [outside] <=> Phosphate [inside] + GDP [inside] + H+ [inside] + Fe+2 [inside] (rxn34423)
- Transferrin[Fe(II)]2 <=> Fe+2 + Apotransferrin (rxn35393)
- 3 NADPH + 3 O2 + Heme + 6 H+ => 3 H2O + 3 NADP + CO + Biliverdin + Fe+2 (rxn35399)
- Transferrin[Fe(II)]2 <=> 2 Fe+2 + Apotransferrin (rxn39446)
- 4 O2 + Heme + 4 AH2 <=> 4 H2O + CO + Fe+2 + 4 A + 5-Oxo-delta-bilirubin (rxn40261, EC 1.14.99.48)
- 4 O2 + Heme + 4 AH2 <=> 4 H2O + CO + Fe+2 + 4 A + 15-Oxo-beta-bilirubin (rxn40290)
- Reduced flavin + ferric biliverdine-IX alpha <=> Biliverdin + Fe+2 + Flavin (rxn40960)
- H2O2 + 6 H+ + 2 [FeO(OH)] monomer => 4 H2O + O2 + 2 Fe+2 (rxn41362)
- 2 S-Adenosyl-L-methionine + Heme + 5 H+ + 2 Reduced-flavodoxins <=> S-Adenosyl-homocysteine + L-Methionine + 5'-Deoxyadenosine + Fe+2 + 2 Oxidized-flavodoxins + (4Z,10Z,14E)-8,12-bis(2-carboxyethyl)-3,7,13,18-tetramethyl-1,2,17-trivinyl-23,24-dihydrobilin (rxn41383, EC 2.1.1.342)
- 3 O2 + Heme + 2 H+ + 3 Donor-H2 <=> 3 H2O + Fe+2 + 3 Acceptor + 8,12-bis(2-carboxyethyl)-19-formyl-2,7,13,17-tetramethyl-3,18-divinylbiladiene-ab-1,15(21H)-dione (rxn42035, EC 1.14.99.57)
- 2 S-Adenosyl-L-methionine + 7 H+ + Octanoylated-domains + 2 Reduced-ferredoxins + Fe4S4-Cluster-Protein <=> 2 L-Methionine + 2 H2S + 2 5'-Deoxyadenosine + 4 Fe+2 + Dihydro-Lipoyl-Proteins + 2 Oxidized-ferredoxins + Iron-Sulfur-Cluster-Scaffold-Proteins (rxn42083)
- Fe+3 [outside] + Reduced-Rusticyanins [inside] <=> Fe+2 [outside] + Oxidized-Rusticyanins [inside] (rxn42163, EC 1.16.9.1)
- 3 O2 + Heme + 9 H+ + 6 Reduced-ferredoxins <=> 3 H2O + CO + Biliverdin + Fe+2 + 6 Oxidized-ferredoxins (rxn42901, EC 1.14.15.20)
- 3 O2 + Heme + 2 H+ + 3 Donor-H2 <=> 3 H2O + CO + Fe+2 + 3 Acceptor + 3,7-bis(2-carboxyethyl)-2,8,12,17-tetramethyl-13,18-divinylbilin-1,19(21H,24H)-dione (rxn43374, EC 1.14.99.58)
- 4 O2 + Heme + 2 H+ + 5 Donor-H2 <=> 4 H2O + Formaldehyde + Fe+2 + 5 Acceptor + 10-oxo-delta-bilirubin (rxn43821, EC 1.14.99.48)
- 3 O2 + Heme + 2 H+ + 3 Donor-H2 <=> 3 H2O + Fe+2 + 3 Acceptor + 8,12-bis(2-carboxyethyl)-19-formyl-3,7,13,18-tetramethyl-3,17-divinylbiladiene-ab-1,15(21H)-dione (rxn44407)
- Fe+3 + e- <=> Fe+2 (rxn45175)
- 3 O2 + Heme + 2 H+ + 3 Donor-H2 <=> 3 H2O + CO + Fe+2 + 3 Acceptor + 3,7-bis(2-carboxyethyl)-2,8,13,18-tetramethyl-12,17-divinylbilin-1,19(21H,24H)-dione (rxn45227)
- 4 O2 + Heme + 2 H+ + 5 Donor-H2 <=> 4 H2O + Formaldehyde + Fe+2 + 5 Acceptor + 10-oxo-beta-bilirubin (rxn45308)
- Fe2-siderophores <=> Fe+2 + Siderophore (rxn46075)
- 12 H+ + 4 [FeO(OH)] monomer => 6 H2O + O2 + 4 Fe+2 (rxn46080, EC 1.16.3.2)
- 6 H+ + 2 [FeO(OH)] monomer => 2 H2O + H2O2 + 2 Fe+2 (rxn46678)
- 3 O2 + Heme + 3 Reduced flavin <=> 3 H2O + CO + Biliverdin + Fe+2 + 3 Flavin (rxn48433, EC 1.14.14.18)
- 2 S-Adenosyl-L-methionine + Heme + 2 Reduced flavodoxin <=> S-Adenosyl-homocysteine + L-Methionine + 5'-Deoxyadenosine + Fe+2 + 2 Oxidized flavodoxin + anaerobilin (rxn48987)
- Fe+3 + Fe(II)-[cytochrome c] <=> Fe+2 + Fe(III)-[cytochrome c] (rxn48997)
- 3 O2 + Heme + 3 reduced [NADPH--hemoprotein reductase] <=> 3 H2O + H+ + CO + Biliverdin + Fe+2 + 3 oxidized [NADPH--hemoprotein reductase] (rxn49428)
- 4 O2 + Heme + 12 H+ + 5 Donor-H2 <=> 4 H2O + Formaldehyde + Fe+2 + 5 Sulfur-Acceptors + 5-Oxo-delta-bilirubin (rxn50596)
- 4 O2 + Heme + 12 H+ + 5 Donor-H2 <=> 4 H2O + Formaldehyde + Fe+2 + 5 Sulfur-Acceptors + 15-Oxo-beta-bilirubin (rxn50638)
- 3 O2 + Heme + 8 H+ + 6 reduced [2Fe-2S]-[ferredoxin] <=> 3 H2O + CO + Biliverdin + Fe+2 + 6 oxidized [2Fe-2S]-[ferredoxin] (rxn52916)
- 3 O2 + Heme + 10 H+ + 3 Donor-H2 <=> 3 H2O + CO + Fe+2 + 3 Sulfur-Acceptors + 3,7-bis(2-carboxyethyl)-2,8,13,18-tetramethyl-12,17-divinylbilin-1,19(21H,24H)-dione (rxn53284)
- 3 O2 + Heme + 9 H+ + 3 Donor-H2 <=> 3 H2O + CO + Fe+2 + 3 Sulfur-Acceptors + 3,7-bis(2-carboxyethyl)-2,8,12,17-tetramethyl-13,18-divinylbilin-1,19(21H,24H)-dione (rxn53285)
- 3 O2 + Heme + 8 H+ + 3 Donor-H2 <=> 3 H2O + Fe+2 + 3 Sulfur-Acceptors + mycobilin a (rxn53286)
- 3 O2 + Heme + 8 H+ + 3 Donor-H2 <=> 3 H2O + Fe+2 + 3 Sulfur-Acceptors + mycobilin b (rxn53287)
- 2 H2CO3 [outside] + Fe+2 [outside] <=> 2 H2CO3 [inside] + Fe+2 [inside] (rxn55245)
- 4 H2O + 2 Fe+3 + N(6)-(pyridoxal phosphate)-L-lysyl-[4-amino-5-hydroxymethyl-2-methylpyrimidine phosphate synthase] + L-histidyl-[4-amino-5-hydroxymethyl-2-methylpyrimidine phosphate synthase] <=> 2 H+ + 3-Oxopropanoate + 4-Amino-5-phosphomethyl-2-methylpyrimidine + 2 Fe+2 + L-lysyl-[4-amino-5-hydroxymethyl-2-methylpyrimidine phosphate synthase] + (2S)-2-amino-5-hydroxy-4-oxopentanoyl-[4-amino-5-hydroxymethyl-2-methylpyrimidine phosphate synthase] (rxn55939)
- Zn2+ [outside] + Fe+2 [outside] <=> Zn2+ [inside] + Fe+2 [inside] (rxn58416)
- Fe+3 [outside] + e- [inside] <=> Fe+2 [outside] (rxn59193)
- 4 H2O + 2 Fe+3 + Protein-Histidines + N(6)-(pyridoxal phosphate)-L-lysine residue <=> 3 H+ + 3-Oxopropanoate + 4-Amino-5-phosphomethyl-2-methylpyrimidine + 2 Fe+2 + BCCP-monomers + (2S)-2-amino-5-hydroxy-4-oxopentanoate residue (rxn60435)
- NADPH + 3 H+ + 2 dihydroxybenzoylserine-iron => NADP + 2 2,3-Dihydroxy-N-benzoyl-L-serine + 2 Fe+2 (rxn60554)
Consumed in:
- O2 + 4 H+ + 4 Fe+2 <=> 2 H2O + 4 Fe+3 (rxn00056, EC 1.16.3.1)
- Protoporphyrin + Fe+2 <=> Heme + 2 H+ (rxn00224, EC 4.99.1.1)
- Fe+2 + Sirochlorin <=> 3 H+ + Siroheme (rxn10007)
- Fe+2 + sirohydrochlorin 2 <=> 2 H+ + Siroheme (rxn10623)
- Fe+2 + Oxidized-Rusticyanins <=> Fe+3 + Reduced-Rusticyanins (rxn22373, EC 1.16.9.1)
- H2O2 + H+ + Fe+2 <=> H2O + Fe+3 + Hydrogen oxide (rxn22983)
- Fe+2 + siroamide <=> 2 H+ + siroheme amide (rxn24696, EC 4.99.1.M1)
- Nicotianamine + Fe+2 <=> Fe(II)-NA (rxn25597)
- NADP + H+ + 2 Fe+2 + 2 Siderophore <=> NADPH + 2 Fe-siderophores (rxn26432, EC 1.16.1.9)
- Fe+2 + PD00260 <=> CPLX0-7620 (rxn28690)
- O2 + L-Dopa + Fe+2 => 4-(L-Alanin-3-yl)-2-hydroxy-cis,cis-muconate 6-semialdehyde (rxn28891)
- O2 [inside] + 4 H+ [inside] + 4 Fe+2 [inside] <=> 2 H2O [inside] + 4 Fe+3 [outside] (rxn34424)
- NADP + H+ + 2 Fe+2 + 2 Siderophore <=> NADPH + 2 Cytochromes-CL-Red (rxn41231, EC 1.16.1.9)
- Coproporphyrin III + Fe+2 <=> 2 H+ + Fe-coproporphyrin III (rxn46036, EC 4.99.1.9)
- H2O2 + 2 H+ + 2 Fe+2 => 2 H2O + 2 Fe+3 (rxn52680)
- H+ + 2 Fe+2 + NAD-P-OR-NOP + 2 Siderophore <=> 2 Cytochromes-CL-Red + NADH-P-OR-NOP (rxn58407)
- NAD + H+ + 2 Fe+2 + 2 Siderophore <=> NADH + 2 Cytochromes-CL-Red (rxn58745)
- Fe+2 [outside] + OMP Cytochrome C (Ox) [inside] <=> Fe+3 [outside] + OMP Cytochrome C (Red) [inside] (rxn60857)